RHEA:66976: CDP-abequose:alpha-L-Rha2OAc-(1->2)-alpha-D-Man-(1->2)-alpha-D-Man-(1->3)-alpha-D-Gal-PP-Und alpha-1,3-abequosyltransferase

Enzyme classification: EC 2.4.1.382, CDP-abequose:alpha-L-Rha2OAc-(1->2)-alpha-D-Man-(1->2)-alpha-D-Man-(1->3)-alpha-D-Gal-PP-Und alpha-1,3-abequosyltransferase
Equation: alpha-L-2OAcRha-(1->2)-alpha-D-Man-(1->2)-alpha-D-Man-(1->3)-alpha-D-Gal-di-trans,octa-cis-undecaprenyl diphosphate + CDP-alpha-D-abequose = alpha-D-Abe-(1->3)-alpha-L-Rha2OAc-(1->2)-alpha-D-Man-(1->2)-alpha-D-Man-(1->3)-alpha-D-Gal-di-trans,octa-cis-undecaprenyl diphosphate + CDP + H(+)
Left side:
- alpha-L-2OAcRha-(1->2)-alpha-D-Man-(1->2)-alpha-D-Man-(1->3)-alpha-D-Gal-di-trans,octa-cis-undecaprenyl diphosphate [α-L-Rha2OAc-(1→2)-α-D-Man-(1→2)-α-D-Man-(1→3)-α-D-Gal-ditrans,octacis-undecaprenyl diphosphate(2−)]: CHEBI:167582; formula C81H132O27P2, charge -2; SMILES CC(=O)O[C@H]1[C@H](O[C@@H]2[C@@H](O[C@@H]3[C@@H](O[C@H]4[C@@H](O)[C@@H](CO)O[C@H](OP(=O)([O-])OP(=O)([O-])OC/C=C(/C)CC/C=C(/C)CC/C=C(/C)CC/C=C(/C)CC/C=C(/C)CC/C=C(/C)CC/C=C(/C)CC/C=C(/C)CC/C=C(\C)CC/C=C(\C)CCC=C(C)C)[C@@H]4O)O[C@H](CO)[C@@H](O)[C@@H]3O)O[C@H](CO)[C@@H](O)[C@@H]2O)O[C@@H](C)[C@H](O)[C@H]1O
- CDP-alpha-D-abequose [CDP-α-D-abequose(2−)]: CHEBI:70784; formula C15H23N3O14P2, charge -2; SMILES C[C@H]1O[C@H](OP(=O)([O-])OP(=O)([O-])OC[C@H]2O[C@@H](n3ccc(N)nc3=O)[C@H](O)[C@@H]2O)[C@H](O)C[C@H]1O
Right side:
- alpha-D-Abe-(1->3)-alpha-L-Rha2OAc-(1->2)-alpha-D-Man-(1->2)-alpha-D-Man-(1->3)-alpha-D-Gal-di-trans,octa-cis-undecaprenyl diphosphate [α-D-Abe-(1→3)-α-L-Rha2OAc-(1→2)-α-D-Man-(1→2)-α-D-Man-(1→3)-α-D-Gal-ditrans,octacis-undecaprenyl diphosphate(2−)]: CHEBI:167601; formula C87H142O30P2, charge -2; SMILES CC(=O)O[C@H]1[C@H](O[C@@H]2[C@@H](O[C@@H]3[C@@H](O[C@H]4[C@@H](O)[C@@H](CO)O[C@H](OP(=O)([O-])OP(=O)([O-])OC/C=C(/C)CC/C=C(/C)CC/C=C(/C)CC/C=C(/C)CC/C=C(/C)CC/C=C(/C)CC/C=C(/C)CC/C=C(/C)CC/C=C(\C)CC/C=C(\C)CCC=C(C)C)[C@@H]4O)O[C@H](CO)[C@@H](O)[C@@H]3O)O[C@H](CO)[C@@H](O)[C@@H]2O)O[C@@H](C)[C@H](O)[C@H]1O[C@H]1O[C@H](C)[C@H](O)C[C@H]1O
- CDP [CDP(3−)]: CHEBI:58069; formula C9H12N3O11P2, charge -3; SMILES Nc1ccn([C@@H]2O[C@H](COP(=O)([O-])OP(=O)([O-])[O-])[C@@H](O)[C@H]2O)c(=O)n1
- H(+) [hydron]: CHEBI:15378; formula H, charge 1; SMILES [H+]
Reaction SMILES (left to right): CC(=O)O[C@H]1[C@H](O[C@@H]2[C@@H](O[C@@H]3[C@@H](O[C@H]4[C@@H](O)[C@@H](CO)O[C@H](OP(=O)([O-])OP(=O)([O-])OC/C=C(/C)CC/C=C(/C)CC/C=C(/C)CC/C=C(/C)CC/C=C(/C)CC/C=C(/C)CC/C=C(/C)CC/C=C(/C)CC/C=C(\C)CC/C=C(\C)CCC=C(C)C)[C@@H]4O)O[C@H](CO)[C@@H](O)[C@@H]3O)O[C@H](CO)[C@@H](O)[C@@H]2O)O[C@@H](C)[C@H](O)[C@H]1O.C[C@H]1O[C@H](OP(=O)([O-])OP(=O)([O-])OC[C@H]2O[C@@H](N3C=CC(N)=NC3=O)[C@H](O)[C@@H]2O)[C@H](O)C[C@H]1O>>CC(=O)O[C@H]1[C@H](O[C@@H]2[C@@H](O[C@@H]3[C@@H](O[C@H]4[C@@H](O)[C@@H](CO)O[C@H](OP(=O)([O-])OP(=O)([O-])OC/C=C(/C)CC/C=C(/C)CC/C=C(/C)CC/C=C(/C)CC/C=C(/C)CC/C=C(/C)CC/C=C(/C)CC/C=C(/C)CC/C=C(\C)CC/C=C(\C)CCC=C(C)C)[C@@H]4O)O[C@H](CO)[C@@H](O)[C@@H]3O)O[C@H](CO)[C@@H](O)[C@@H]2O)O[C@@H](C)[C@H](O)[C@H]1O[C@H]1O[C@H](C)[C@H](O)C[C@H]1O.NC1=NC(=O)N([C@@H]2O[C@H](COP(=O)([O-])OP(=O)([O-])[O-])[C@@H](O)[C@H]2O)C=C1.[H+]
Status: approved, chemically balanced.
Cross-references: MetaCyc RXN-21849; KEGG R12744

Literature: PMID:7541787
